Organism: Escherichia coli K-12 MG1655
EC: 1.11.1.24
Location: Periplasm
General function: Involved in oxidoreductase activity, acting on peroxide as acceptor
Specific function: Has antioxidant activity. Could remove peroxides or H(2)O(2) within the catalase- and peroxidase-deficient periplasmic space

Reactions
2 Thiol-containing reductant + ROOH <=> Oxidized thiol-containing reductant + Water + ROH

Gene Ontology
Function: antioxidant activity; catalytic activity; oxidoreductase activity; oxidoreductase activity, acting on peroxide as acceptor; peroxidase activity; thioredoxin peroxidase activity
Process: cell redox homeostasis; cellular homeostasis; cellular process; metabolic process; oxidation reduction

References
PMID 9097039, PMID 9278503, PMID 7499381, PMID 16738553, PMID 9298646

Protein: Thiol peroxidase (tpx, b1324, UniProt P0A862); also called Scavengase P20